Organism: Pseudomonas putida (Arthrobacter siderocapsulatus)

Sub-pathway: (R)-lactate from methylglyoxal
Step 1 of 2: Lactoylglutathione lyase, gene gloA, UniProt P16635, EC 4.4.1.5
  (R)-S-lactoylglutathione = methylglyoxal + glutathione [RHEA:19069]
  Cofactors: Ni(2+), Zn(2+)

Pathway: methylglyoxal degradation (secondary metabolite metabolism) in Pseudomonas putida (Arthrobacter siderocapsulatus).
